MNXR187090: chloride peroxidase

Reaction: Chlorides (MNXM727300) + 2 H2O (WATER) = RH (MNXM730255) + H2O2 (MNXM732620) + chloride (MNXM735978)
Not balanced or not checked.
EC numbers: 1.11.1.10 (chloride peroxidase)

The same reaction in each source database:
- ModelSEED rxn46815: H2O2 + H+ + Cl- + RH = 2 H2O + Chlorides
